Pathway figure: Schematic diagram of the pathway for OXT inhibition of CRC metastasis
Paper: Oxytocin Inhibition of Metastatic Colorectal Cancer by Suppressing the Expression of Fibroblast Activation Protein-α. Mingxing Ma, et al. Front Neurosci. 2019;13:1317. PMC6923180, F6
Automatic matches of the figure's words to Homo sapiens gene names (unchecked): OXT, OXTR, CCL2

Caption: Schematic diagram of the pathway for OXT inhibition of CRC metastasis. FAPα activity is under the facilitatory influence of TGF-β and the inhibitory influence of OXT; increased OXTR signaling can antagonize the effect of TGF-β and cause the inhibition of CCL-2 action, thereby suppressing FAPα-associated CRC cell migration/metastasis.
